MNXR116304: hydroxyacetone synthase

Reaction: formaldehyde + H(+) + pyruvate = CO2 + hydroxyacetone
Mass and charge balanced.

The same reaction in each source database:
- MetaCyc RXN-10065: pyruvate + formaldehyde + H+ = hydroxyacetone + CO2
- ModelSEED rxn20837 (hydroxyacetone synthase; RXN-10065.c): Pyruvate + Formaldehyde + H+ = CO2 + Acetol
